Relations of Homo sapiens TMEM247 in Comparative Toxicogenomics Database, through Pathway Commons

TMEM247 is affected by 2-palmitoylglycerol [PMID 37199045]; permethrin [PMID 37047231]; valproic acid [PMID 29154799].